Reaction catalysed:
- 3-deacetyl-3-vinylbacteriochlorophyllide a + 2 oxidized [2Fe-2S]-[ferredoxin] + ADP + phosphate = chlorophyllide a + 2 reduced [2Fe-2S]-[ferredoxin] + ATP + H2O + H(+)
- bacteriochlorophyllide a + 2 oxidized [2Fe-2S]-[ferredoxin] + ADP + phosphate = 3-acetyl-3-devinylchlorophyllide a + 2 reduced [2Fe-2S]-[ferredoxin] + ATP + H2O + H(+)
- 3-deacetyl-3-(1-hydroxyethyl)bacteriochlorophyllide a + 2 oxidized [2Fe-2S]-[ferredoxin] + ADP + phosphate = 3-devinyl-3-(1-hydroxyethyl)chlorophyllide a + 2 reduced [2Fe-2S]-[ferredoxin] + ATP + H2O + H(+)
Rhea reactions: 3-deacetyl-3-vinylbacteriochlorophyllide a + 2 oxidized [2Fe-2S]-[ferredoxin] + ADP + phosphate = chlorophyllide a + 2 reduced [2Fe-2S]-[ferredoxin] + ATP + H2O + H(+) (RHEA:37051); bacteriochlorophyllide a + 2 oxidized [2Fe-2S]-[ferredoxin] + ADP + phosphate = 3-acetyl-3-devinylchlorophyllide a + 2 reduced [2Fe-2S]-[ferredoxin] + ATP + H2O + H(+) (RHEA:48944); 3-deacetyl-3-(1-hydroxyethyl)bacteriochlorophyllide a + 2 oxidized [2Fe-2S]-[ferredoxin] + ADP + phosphate = 3-devinyl-3-(1-hydroxyethyl)chlorophyllide a + 2 reduced [2Fe-2S]-[ferredoxin] + ATP + H2O + H(+) (RHEA:48948)
Cofactors recorded on its proteins: [4Fe-4S] cluster (2)
Pathways recorded on its proteins:
- Porphyrin-containing compound metabolism; bacteriochlorophyll biosynthesis (8)
- Porphyrin-containing compound metabolism; bacteriochlorophyll biosynthesis (light-independent) (2)

Swiss-Prot proteins (10 in 6 organisms):
- Cereibacter sphaeroides (Rhodobacter sphaeroides): bchZ (P0C0X6)
- Cereibacter sphaeroides (strain ATCC 17023 / DSM 158 / JCM 6121 / CCUG 31486 / LMG 2827 / NBRC 12203 / NCIMB 8253 / ATH 2.4.1.) (Rhodobacter sphaeroides): bchX (Q02431), bchY (Q02432), bchZ (Q3J1A0)
- Erythrobacter longus: bchZ (Q9KWI8)
- Rhodobacter capsulatus (strain ATCC BAA-309 / NBRC 16581 / SB1003): bchX (P26177), bchY (P26178), bchZ (P26179)
- Roseobacter denitrificans (strain ATCC 33942 / OCh 114) (Erythrobacter sp. (strain OCh 114)) (Roseobacter denitrificans): bchZ (P26277)
- Rubrivivax gelatinosus (strain NBRC 100245 / IL144): bchZ (Q9JPB9)

This is EC 1.3.7.15, chlorophyllide a reductase.
Class: Oxidoreductases (EC 1.-.-.-) > Acting on the CH-CH group of donors (EC 1.3.-.-) > With an iron-sulfur protein as acceptor (EC 1.3.7.-)
Comments:
- The enzyme, together with EC 1.1.1.396 and EC 4.2.1.165, is involved in the conversion of chlorophyllide a to bacteriochlorophyllide a.
- These enzymes can act in multiple orders, resulting in the formation of different intermediates, but the final product of the cumulative action of the three enzymes is always bacteriochlorophyllide a.
- This enzyme catalyzes a trans-reduction of the B-ring; the product has the (7R,8R)-configuration.
- In addition, the enzyme has a latent activity of EC 1.3.7.13.
- Formerly EC 1.3.99.35.
